Automatic matches of the figure's words to Homo sapiens gene names (unchecked): TREM2, TEC, MYD88, DOK3, SYK, GRB2
Automatic matches of the figure's words to Mus musculus gene names (unchecked): Trem2, Tec, Myd88, Dok3, Syk, Grb2

Caption: Monovalent or weak ligand-induced TREM2 signaling is anti-inflammatory.Notes: During tonic iTAM signaling such as that resulting from a weak or monovalent ligand, SHiP1 is recruited to the DAP12 iTAM where it competes with and prevents further recruitment of SH2 domain-containing proteins, including Pi3K and Syk. This leads to an arrest in the activation of Pi3K, PLC-γ, MAPK, and NF-κB. Tonic calcium flux resulting from ligand binding contributes to calcineurin activation that in turn inhibits TLR-associated MyD88 to limit TLR-induced pro-inflammatory cytokine production. Tonic calcium flux also induces NFAT activation promoting inhibitory cytokine production including IL-10.Abbreviations: TReM2, triggering receptor expressed on myeloid cells-2; ITAM, immunoreceptor tyrosine-based activation motif; SHiP1, SH2 domain-containing inositol phosphatase-1; DAP12, DNAX-activating protein 12; SH2, Src homology 2; Pi3K, phosphatidylinositol-3 kinase; Syk, spleen tyrosine kinase; PLC-γ2, phospholipase C gamma-2; MAPK, mitogen-activated protein kinase; TLR, Toll-like receptor; NFAT, nuclear factor activated T cell; iL-10, interleukin-10; LAB, linker for the activation of B cells; SLP-76, SH2 domain-containing leukocyte protein of 76 kDa; Grb2, growth factor-receptor-bound protein 2; DOK3, downstream of kinases 3; SOS1, son of sevenless homolog1.
Paper: The TREM2-DAP12 signaling pathway in Nasu–Hakola disease: a molecular genetics perspective. Junjie Xing, et al. Res Rep Biochem. 2015;5:89-100. PMC4605443, F2
Pathway figure: The TREM2-DAP12 signaling pathway in Nasu–Hakola disease: a molecular genetics perspective
